superpathway of pyrimidine deoxyribonucleosides degradation (MetaCyc pathway)

8 reactions in ModelSEED biochemistry, ordered through shared intermediates.

1. Phosphate + Thymidine <=> Thymine + deoxyribose-1-phosphate
  thymidine:phosphate deoxy-alpha-D-ribosyltransferase, rxn01146; EC 2.4.2.2, 2.4.2.4
2. deoxyribose-1-phosphate <=> DEOXY-RIBOSE-5P
  D-deoxyribose 1,5-phosphomutase, rxn19378; EC 5.4.2.7
3. DEOXY-RIBOSE-5P <=> Acetaldehyde + Glyceraldehyde3-phosphate
  deoxyribose-phosphate aldolase, rxn19461; EC 4.1.2.4; dG'0 4.9 +/- 0.1 kcal/mol (openTECR)
4. NAD + CoA + Acetaldehyde <=> NADH + Acetyl-CoA + H+
  acetaldehyde:NAD+ oxidoreductase (CoA-acetylating), rxn00171; EC 1.2.1.10; dG'0 -4.9 +/- 0.6 kcal/mol (openTECR)
5. H2O + H+ + Deoxycytidine => NH3 + Deoxyuridine
  Deoxycytidine aminohydrolase, rxn01800; EC 3.5.4.14, 3.5.4.5; dG'0 -4.6 +/- 0.6 kcal/mol (eQuilibrator)
6. Phosphate + Deoxyuridine <=> Uracil + deoxyribose-1-phosphate
  deoxyuridine:orthophosphate 2-deoxy-D-ribosyltransferase, rxn01799; EC 2.4.2.1, 2.4.2.23, 2.4.2.3, 2.4.2.4; dG'0 -2.1 +/- 0.7 kcal/mol (eQuilibrator)
7. Phosphate + Deoxyuridine <=> Uracil + DEOXY-RIBOSE-1P
  URA-PHOSPH-RXN.c, rxn27423; dG'0 -1.1 +/- 0.5 kcal/mol (eQuilibrator)
8. Phosphate + Thymidine <=> Thymine + DEOXY-RIBOSE-1P
  thymidine-orthophosphate deoxyribosyltransferase, rxn27328; EC 2.4.2.4

Classes: Pyrimidine Nucleotide Degradation; Nucleoside and Nucleotide Degradation; Degradation/Utilization/Assimilation

Contains: 2'-deoxy-α-D-ribose 1-phosphate degradation; pyrimidine deoxyribonucleosides degradation